Caption: Red colored intermediates and pathways identified are for the transcripts that detected in kyoto encyclopedia of genes and genomes (KEGG) pathway to be enriched in response to Spd under drought in creeping bentgrass.
Paper: Transcriptome analysis of creeping bentgrass exposed to drought stress and polyamine treatment. Yingmei Ma, et al. PLoS One. 2017;12(4):e0175848. PMC5406032, F7
Pathway figure: Transcriptome analysis of creeping bentgrass exposed to drought stress and polyamine treatment
